SynGO synapse annotation of Pura
Organism: Mus musculus
Type: Gene Ontology causal activity model
Rationale: Pur-alpha binds to the motor protein KIF5A, which makes it a possible adapter protein in axo-dendritic transport. 2/10/2017 Pim - shRNA KD of Pur alpha (Fig.8) negatively affects Kinesin5-dependent dendritic transport of mRNA granules that contain transcripts for synapse marker proteins such as CAMKII (Fig.1/5/8) and Arc (Fig.1).. Experimental description: Cells: "We cultured hippocampal neurons from E16 mouse embryos in MEM supplemented with"
Gene products: Pura

Annotated activities:
1. activity of Pura [RNAi, cell-based assay, confocal microscopy, direct assay, immunodetection assay: PMID 15312650]
   part of: dendritic transport of messenger ribonucleoprotein complex (occurs in hippocampal formation) [PMID 15312650]